Rifamycin biosynthetic gene cluster (DoBISCUIT) (part 1 of 4)

Organism: Amycolatopsis mediterranei; strain S699

Genes, in cluster order
- rplJ (Rifam_00010, AF040570 145-720, +): putative 50S ribosomal protein L10. 4.2 translation
- rplL (Rifam_00020, AF040570 770-1153, +): putative 50S ribosomal protein L7/L12. 4.2 translation
- Rifam_00030 (AF040570 1559-2731, +): putative ABC transporter ATP-binding protein. 4.3 transport
  note: ORF21
  PMID 9658016: Isolation and characterization of toluene-sensitive mutants from the toluene-resistant bacterium Pseudomonas putida GM73. (J Bacteriol. , 1998) Curator's comment: 327th, id38%, 3e-43, C末不足 Pseudomonas putida_ttg2A Toluene tolerance protein Ttg2A ttg2Aはトルエン耐性遺伝子の一つであり、ABC transporterのサブユニット。フェノールで誘導される。 Family/Domain FD IPR003439, IPR003593 Curator's comment: [IPR003439] ABC transporter-like (Domain) function; ATP binding, ATPase activity [IPR003593] ATPase, AAA+ type, core (Domain) function; nucleotide binding, nucleoside-triphosphatase activity
- Rifam_00040 (AF040570 2770-3522, +): YrbE family protein. mce operon; 5.2 function unknown
  note: ORF22
  PMID 21345183: Single nucleotide polymorphism in the genes of mce1 and mce4 operons of Mycobacterium tuberculosis: analysis of clinical isolates and standard reference strains. (BMC Microbiol. , 2011) Curator's comment: 31st, 52%, 4e-67 Mycobacterium tuberculosis_yrbE4A CONSERVED HYPOTHETICAL INTEGRAL MEMBRANE PROTEIN YRBE4A
- Rifam_00050 (AF040570 3527-4363, +): YrbE family protein. mce operon; 5.2 function unknown
  note: ORF23
  PMID 21345183: Single nucleotide polymorphism in the genes of mce1 and mce4 operons of Mycobacterium tuberculosis: analysis of clinical isolates and standard reference strains. (BMC Microbiol. , 2011) Curator's comment: 95th, 50%, 2e-61 Mycobacterium tuberculosis_yrbE4B CONSERVED HYPOTHETICAL INTEGRAL MEMBRANE PROTEIN YRBE4B
- Rifam_00060 (AF040570 4360-5685, +): mammalian cell entry family protein. mce operon; 5.2 function unknown
  note: ORF24
- Rifam_00070 (AF040570 5682-6710, +): mammalian cell entry family protein. mce operon; 5.2 function unknown
  note: ORF25
- Rifam_00080 (AF040570 6707-7693, +): mammalian cell entry family protein. mce operon; 5.2 function unknown
  note: ORF26
- Rifam_00090 (AF040570 7690-8874, +): mammalian cell entry family protein. mce operon; 5.2 function unknown
  note: ORF27
- Rifam_00100 (AF040570 8871-10043, +): mammalian cell entry family protein. mce operon; 5.2 function unknown
  note: ORF28
- Rifam_00110 (AF040570 10043-11308, +): mammalian cell entry family protein. mce operon; 5.2 function unknown
  note: ORF29
- Rifam_00120 (AF040570 11346-11921, +): hypothetical protein. 5.4 hypothetical protein
  note: ORF30
- Rifam_00130 (AF040570 11944-12981, +): hypothetical protein. 5.4 hypothetical protein
  note: ORF31
- Rifam_00140 (AF040570 14020-12998, -): hypothetical protein. 5.4 hypothetical protein
  note: ORF32
- rifS (Rifam_00160, AF040570 14341-15309, +): putative oxidoreductase. 5.1 general function
  note: putative NADH-dependent dehydrogenase
  PMID 9512878: Biosynthesis of the ansamycin antibiotic rifamycin: deductions from the molecular analysis of the rif biosynthetic gene cluster of Amycolatopsis mediterranei S699. (Chem Biol. , 1998) Curator's comment: ansamycin系抗生物質rifamycinの生合成gene clusterの報告。 orf0の上流にある3つのORFは機能不明。このORFはそれに含まれる。 Related Reference ACC Q2I8V6 PmId PMID 16461673: Catabolism of 1,5-anhydro-D-fructose in Sinorhizobium morelense S-30.7.5: discovery, characterization, and overexpression of a new 1,5-anhydro-D-fructose reductase and its application in sugar analysis and rare sugar synthesis. (Appl Environ Microbiol. , 2006) Curator's comment: 310th(Q2I8V6) 30%, 9e-15 Ensifer adhaerens (Sinorhizobium morelense)_afr 1,5-anhydro-D-fructose reductase(EC 1.1.1.292) UniProt entry name変更有り:Q2I8V6_9RHIZ→AFR_ENSAD --- Sinorhizobium morelense(UniProtでは E.adhaerens) S-30.7.5株由来の1,5-anhydro-D-fructose(AF) reductaseの単離およびcharacterization. nativeだけでなく、His(6)-tagged recombinant(E.coliにて発現)も作製。 AFから1,5-anhydro-D-mannitol(AM)への触媒活性を確認。 -->NADPH-dependent monomeric reductase ACC Q9KWL3 PmId PMID 11073908: Genetic and biochemical characterization of 4-carboxy-2-hydroxymuconate-6-semialdehyde dehydrogenase and its role in the protocatechuate 4,5-cleavage pathway in Sphingomonas paucimobilis SYK-6. (J Bacteriol. , 2000) Curator's comment: 372nd(Q9KWL3) 29%, 4e-14 Pseudomonas paucimobilis _ligC 4-carboxy-2-hydroxymuconate-6-semialdehyde dehydrogenase リグニン分解系である中間体Protocatechuate(PCA)の4,5-cleavage産物である4-carboxy-2-hydroxym
- rifT (Rifam_00170, AF040570 15306-16073, +): hypothetical protein. 5.4 hypothetical protein
  note: putative NADH-dependent dehydrogenase
  PMID 9512878: Biosynthesis of the ansamycin antibiotic rifamycin: deductions from the molecular analysis of the rif biosynthetic gene cluster of Amycolatopsis mediterranei S699. (Chem Biol. , 1998) Curator's comment: ansamycin系抗生物質rifamycinの生合成gene clusterの報告。 orf0の上流にある3つのORFは機能不明。このORFはそれに含まれる。
- Rifam_00190 (AF040570 16250-16477, +): hypothetical protein. 5.4 hypothetical protein
  note: ORF35
  PMID 9512878: Biosynthesis of the ansamycin antibiotic rifamycin: deductions from the molecular analysis of the rif biosynthetic gene cluster of Amycolatopsis mediterranei S699. (Chem Biol. , 1998) Curator's comment: ansamycin系抗生物質rifamycinの生合成gene clusterの報告。 orf0の上流にある3つのORFは機能不明。このORFはそれに含まれる。
- Rifam_00200 (AF040570 16510-17700, +): putative cytochrome P450. hydroxylate; 3.3 modification reduction
  note: ORF0
  PMID 9512878: Biosynthesis of the ansamycin antibiotic rifamycin: deductions from the molecular analysis of the rif biosynthetic gene cluster of Amycolatopsis mediterranei S699. (Chem Biol. , 1998) Curator's comment: ansamycin系抗生物質rifamycinの生合成gene clusterの報告。 Orf0(397aa): cytochrome P450 monooxygenase orf0とPKSをコードするrifA-Eが近位であることから、Orf0はproansamycin Xのnaphthoquinone形成のときかその前に、C-1をhydroxylateすると考えられる。 Related Reference ACC A6YRR3 PmId PMID 19376895: Characterization of P450 FcpC, the enzyme responsible for bioconversion of diosgenone to isonuatigenone in Streptomyces virginiae IBL-14. (Appl Environ Microbiol. , 2009) Curator's comment: 25th, id45%, 6e-85 Streptomyces virginiae Cytochrome P450 monooxygenase 105 cytochrome P450 monooxygenase, FcpCを同定した文献。 FcpCがdiosgenoneのC-25のhydroxylationを担い、isonuatigenoneに変換する機能を持つことがin vitroで示されている。 この論文で同定されたfcpC(1191nt) and fcpD(243nt)遺伝子配列のGenBank accession numberはEF646279であると記載あり。 よってこのentry=FcpCで合っている。
- rifA (Rifam_00210, AF040570 17741-31948, +): polyketide synthase. 1.1 PKS
  note: rifamycin polyketide synthase
  modules and substrates: 0; 1 methylmalonyl-CoA; 2 malonyl-CoA; 3 methylmalonyl-CoA
  domain order (lower case is inactive): A - PCP - KS - AT - dh - KR - ACP - KS - AT - ACP - KS - AT - kr - ACP
  PMID 9512878: Biosynthesis of the ansamycin antibiotic rifamycin: deductions from the molecular analysis of the rif biosynthetic gene cluster of Amycolatopsis mediterranei S699. (Chem Biol. , 1998) PMID 10430893: Direct evidence that the rifamycin polyketide synthase assembles polyketide chains processively. (Proc Natl Acad Sci U S A. , 1999) PMID 11352749: The loading module of rifamycin synthetase is an adenylation-thiolation didomain with substrate tolerance for substituted benzoates. (Biochemistry. , 2001) PMID 11955082: The loading and initial elongation modules of rifamycin synthetase collaborate to produce mixed aryl ketide products. (Biochemistry. , 2002) PMID 27246853: Protein-Protein Interactions, Not Substrate Recognition, Dominate the Turnover of Chimeric Assembly Line Polyketide Synthases. (J Biol Chem. , 2016) Curator's comment: [PMID: 9512878](1998) ansamycin系抗生物質rifamycinの生合成gene clusterの報告。 RifA(4735aa): PKS Loading domain (CoA ligase-ACP) Module 1 (KS-AT-dh-KR-ACP) Module 2 (KS-ATm-ACP) Module 3 (KS-AT-kr-ACP) ATm = malonyl-CoAを利用 AT = methylmalonyl-CoAを利用 starter unitは3-amino-5-hydroxy benzoic acid(AHBA) --- [PMID: 10430893](1999) 同じ著者らのPKSに関する報告。 --- [PMID:11352749](2001) A-T didomainからなるLMについての報告。 CoAがT domainのarylationに必要とされず、benzoyl-CoAはこの過程で要求されるような能力のある中間体ではないという観察結果から、rifamycin synthetaseのLMをNRPS-like A-T didomainとして確立した。starter unit(aryl) はCoA中間体を介さずにT domainへロードされる。 このLMは種々の置換されたbenzoatesを受け入れることができるが、本来の基質であるAHBAに似た3-, 5-, and 3,5-が置換された benzoates
- rifB (Rifam_00220, AF040570 31982-47164, +): polyketide synthase. 1.1 PKS
  note: rifamycin polyketide synthase
  modules and substrates: 4 methylmalonyl-CoA; 5 methylmalonyl-CoA; 6 methylmalonyl-CoA
  domain order (lower case is inactive): KS - AT - DH - KR - ACP - KS - AT - dh - KR - ACP - KS - AT - dh - KR - ACP
  PMID 9512878: Biosynthesis of the ansamycin antibiotic rifamycin: deductions from the molecular analysis of the rif biosynthetic gene cluster of Amycolatopsis mediterranei S699. (Chem Biol. , 1998) PMID 10430893: Direct evidence that the rifamycin polyketide synthase assembles polyketide chains processively. (Proc Natl Acad Sci U S A. , 1999) PMID 24923585: Modification of rifamycin polyketide backbone leads to improved drug activity against rifampicin-resistant Mycobacterium tuberculosis. (J Biol Chem. , 2014) PMID 27246853: Protein-Protein Interactions, Not Substrate Recognition, Dominate the Turnover of Chimeric Assembly Line Polyketide Synthases. (J Biol Chem. , 2016) Curator's comment: [PMID: 9512878](1998) ansamycin系抗生物質rifamycinの生合成gene clusterの報告。 RifB(5060aa): PKS Module 4 (KS-AT-DH-KR-ACP) Module 5 (KS-AT-dh-KR-ACP) Module 6 (KS-AT-dh-KR-ACP) AT = methylmalonyl-CoAを利用 Module 6 DH domainは産物の構造上不要。 --- [PMID: 10430893](1999) 同じ著者らのPKSに関する報告。 --- [PMID: 24923585](2014) rifamycin PKSのmodule 6のAT domainを rapamycin PKSのmodule 2のATで置換したA. mediterranei S699 mutants(rifAT6::rapAT2)は、24-desmethylrifamycin B と 24-desmethylrifamycin SVを産生した。 こうして得られた24-desmethylrifamycin Bを変換して得た24-desmethylrifampicinは、rifampicin耐性M. tuberculosis株に対して優秀な抗菌活性を示した。 --- [PMID: 27246853](2016) キメラPKS作成において、rifamycin PKSのmodule 1, 2, 3, 5, 6, 7を使用している。
- rifC (Rifam_00230, AF040570 47174-52465, +): polyketide synthase. 1.1 PKS
  note: rifamycin polyketide synthase
  modules and substrates: 7 methylmalonyl-CoA
  domain order (lower case is inactive): KS - AT - dh - KR - ACP
  PMID 9512878: Biosynthesis of the ansamycin antibiotic rifamycin: deductions from the molecular analysis of the rif biosynthetic gene cluster of Amycolatopsis mediterranei S699. (Chem Biol. , 1998) PMID 10430893: Direct evidence that the rifamycin polyketide synthase assembles polyketide chains processively. (Proc Natl Acad Sci U S A. , 1999) PMID 23659177: Stereochemistry of reductions catalyzed by methyl-epimerizing ketoreductase domains of polyketide synthases. (J Am Chem Soc. , 2013) PMID 24161343: Coupled methyl group epimerization and reduction by polyketide synthase ketoreductase domains. Ketoreductase-catalyzed equilibrium isotope exchange. (J Am Chem Soc. , 2013) PMID 26568113: Substrate structure-activity relationships guide rational engineering of modular polyketide synthase ketoreductases. (Chem Commun (Camb). , 2016) PMID 27246853: Protein-Protein Interactions, Not Substrate Recognition, Dominate the Turnover of Chimeric Assembly Line Polyketide Synthases. (J Biol Chem. , 2016) Curator's comment: [PMID: 9512878](1998) ansamycin系抗生物質rifamycinの生合成gene clusterの報告。 RifC(1763aa): PKS Module 7 (KS-AT-dh-KR-ACP) AT = methylmalonyl-CoAを利用 Module 7 DH domainは産物の構造上不要。 --- [PMID: 10430893](1999) 同じ著者らのPKSに関する報告。 --- [PMID: 23659177](2013) KR domainによる2-methyl-3-ketoacyl-ACP基質の還元と共に起こる2-methyl基の異性化について調査した報告。 NysKR1, RifKR7, RifKR10はどれも(2S,3S)-2-methyl-3-hydroxypentanoyl-ACPを立体特異的に産生し、2-methyl基の異性化が起こっている。この異性化はACP domainの構造には関係がなく、3-keto基還元の前に起こる。 RifKR7, RifKR10は、NysKR1など
- rifD (Rifam_00240, AF040570 52544-57730, +): polyketide synthase. 1.1 PKS
  note: rifamycin polyketide synthase
  modules and substrates: 8 methylmalonyl-CoA
  domain order (lower case is inactive): KS - AT - dh - KR - ACP
  PMID 9512878: Biosynthesis of the ansamycin antibiotic rifamycin: deductions from the molecular analysis of the rif biosynthetic gene cluster of Amycolatopsis mediterranei S699. (Chem Biol. , 1998) PMID 10430893: Direct evidence that the rifamycin polyketide synthase assembles polyketide chains processively. (Proc Natl Acad Sci U S A. , 1999) Curator's comment: [PMID: 9512878](1998) ansamycin系抗生物質rifamycinの生合成gene clusterの報告。 RifD(1728aa): PKS Module 8 (KS-AT-dh-KR-ACP) AT = methylmalonyl-CoAを利用 Module 8 DH domainは産物の構造上不要。 --- [PMID: 10430893](1999) 同じ著者らのPKSに関する報告。
- rifE (Rifam_00250, AF040570 57778-68019, +): polyketide synthase. 1.1 PKS
  note: rifamycin polyketide synthase
  modules and substrates: 9 malonyl-CoA; 10 methylmalonyl-CoA
  domain order (lower case is inactive): KS - AT - DH - KR - ACP - KS - AT - DH - KR - ACP
  PMID 9512878: Biosynthesis of the ansamycin antibiotic rifamycin: deductions from the molecular analysis of the rif biosynthetic gene cluster of Amycolatopsis mediterranei S699. (Chem Biol. , 1998) PMID 10430893: Direct evidence that the rifamycin polyketide synthase assembles polyketide chains processively. (Proc Natl Acad Sci U S A. , 1999) PMID 23659177: Stereochemistry of reductions catalyzed by methyl-epimerizing ketoreductase domains of polyketide synthases. (J Am Chem Soc. , 2013) PMID 24274103: Structure and stereospecificity of the dehydratase domain from the terminal module of the rifamycin polyketide synthase. (Biochemistry. , 2013) Curator's comment: [PMID: 9512878](1998) ansamycin系抗生物質rifamycinの生合成gene clusterの報告。 RifE(3413aa): PKS Module 9 (KS-ATm-DH-KR-ACP) Module 10 (KS-AT-DH-KR-ACP) ATm = malonyl-CoAを利用 AT = methylmalonyl-CoAを利用 --- [PMID: 10430893](1999) 同じ著者らのPKSに関する報告。 --- [PMID: 23659177](2013) KR domainによる2-methyl-3-ketoacyl-ACP基質の還元と共に起こる2-methyl基の異性化について調査した報告。 NysKR1, RifKR7, RifKR10はどれも(2S,3S)-2-methyl-3-hydroxypentanoyl-ACPを立体特異的に産生し、2-methyl基の異性化が起こっている。この異性化はACP domainの構造には関係がなく、3-keto基還元の前に起こる。 RifKR7, RifKR10は、NysKR1などその他の(2S,3S)配置をもたらすKR domainsで保存されているTrp and Hisが、Phe and Serで置換されている。 --- [PMID:24274103](2013) abstract RifDH10 domainによるsyn dehydrationは、RifACP10が結合した(2S,3S)-基質にジアステレオ選択性を持つことが確認されている。
- rifF (Rifam_00260, AF040570 68016-68798, +): amide synthase. 1.4 Other
  note: amide synthase
  PMID 9512878: Biosynthesis of the ansamycin antibiotic rifamycin: deductions from the molecular analysis of the rif biosynthetic gene cluster of Amycolatopsis mediterranei S699. (Chem Biol. , 1998) PMID 10430893: Direct evidence that the rifamycin polyketide synthase assembles polyketide chains processively. (Proc Natl Acad Sci U S A. , 1999) PMID 11812235: Expression and purification of the rifamycin amide synthase, RifF, an enzyme homologous to the prokaryotic arylamine N-acetyltransferases. (Protein Expr Purif. , 2002) Curator's comment: UniProt(O52547)でのproduct nameは3-amino-5-hydroxybenzoic acid synthase(AHBA synthase)とされているが、これは論文に出てくるものと配列が異なる。 --- [PMID: 9512878](1998) ansamycin系抗生物質rifamycinの生合成gene clusterの報告。 RifF(260aa): amide synthase(N-acetyl transferase) RifFは哺乳類のarylamine:acetyl-CoA acetyltransferase(EC 2.3.1.5)に明らかな相同性がある。この反応への化学的類似性から、RifFがPKSから完成したpolyketideを放出するintramolecular amide formationを担い、macrolactam構造を持つproansamycin Xが生成されることが考えられる。 このORFの上流に隣接しているRifamycin PKSをコードするORFにはTE domainが含まれておらず、このORFがその代わりにpolyketide放出に関連している。 --- [PMID: 10430893](1999) 同じ著者らのPKSに関する報告。 rifF inactivation mutant作成して中間体を検出。 mutantではmacrocyclic lactamとして完成したundecaketideではなく、tetra-からdecaketideにわたる直鎖状polyketidesを産生し、rifamycin B非産生であった。 --- [PMID: 11812235](2002) 実験には上記論文著者Floss HG.から提供されたplasmidをtemplateとして使用している。 タンパクの配列比較、3D構造予測。